Organism: Pseudomonas aeruginosa PAO1
Location: Cytoplasmic Membrane

Protein: conserved hypothetical protein (PA2752); also called yqaA